6-Chlorohydroxyquinol (cpd03769) in ModelSEED biochemistry

formula C6H5ClO3, charge 0, mass 160.0; SMILES Oc1cc(O)c(O)c(Cl)c1; InChIKey GVZRJQSQNLOFNR-UHFFFAOYSA-N

Synonyms: 2-chlorobenzene-1,4,6-triol; 6-CHQ; 6-Chlorobenzene-1,2,4-triol; 6-chloro-1,2,4-trihydroxybenzene

KEGG C06328; MetaCyc 6-CHQ

Formed in:
- H2O + 2,6-Dichlorohydroquinone <=> H+ + Cl- + 6-Chlorohydroxyquinol (rxn03745)
- O2 + H+ + FADH2 + 2,6-Dichlorohydroquinone => H2O + FAD + Cl- + 6-Chlorohydroxyquinol (rxn20841)
- O2 + 2 FADH2 + 2,6-Dichlorohydroquinone => H2O + 2 FAD + H+ + Cl- + 6-Chlorohydroxyquinol (rxn43095)
- H+ + FADH2 + 2-chloro-6-hydroxy-1,4-benzoquinone => FAD + 6-Chlorohydroxyquinol (rxn59038)
Consumed in:
- O2 + 6-Chlorohydroxyquinol => 2 H+ + 2-Chloromaleylacetate (rxn03493)